SFL1 regulon (part 1 of 3)
Saccharomyces cerevisiae S288c, YEASTRACT+

Systematic name: YOR140W
Product: Sfl1p
Targets: 4688 genes: 273 with DNA binding evidence, 4643 with expression evidence, 228 with both
Sign: positive means that the factor raises the gene's expression

ChIP (direct evidence; Kim 2004, PMID 15485921). Strain S288c. Condition: Medium 2%glucose. Genes bound (1):
STA1

Multiplex calling card analysis (direct evidence; Mayhew 2014, PMID 25009286). Strain S288c. Condition: Nitrogen starvation. Genes bound (1):
FLO11

RT-PCR - wt vs mutant promoter sequence (direct evidence; Bernard 2015, PMID 26649943). Strain S288c. Condition: mid-log phase - YPD. Genes positively regulated (4):
ATG14, ATG7, ATG32, ATG19

ChIP (direct evidence; D'Urso 2016, PMID 27336723). Strain S288c. Condition: memory conditions (-inositol + inositol, 3 hr). Genes bound (1):
INO1

ChIP (direct evidence; PMID 35579426). Strain CRY1. Condition: Medium depleted for inositol. Genes bound (1):
INO1

Oligonucleotide affinity chromatography (direct evidence; Song 1998, PMID 9755175). Strain S288c. Condition: YPD medium; mid-log phase. Genes bound (1):
SUC2

Chip-on-chip (direct evidence; Lee 2002, PMID 12399584). Strain S288c. Condition: YPD medium; mid-log phase. Genes bound (34):
AHC2, YCR087C-A, SOR2, YDL196W, HEM1, APT2, FDC1, YEL010W, AGP3, YFR054C, YGR045C, NNF2, PTI1, SMI1, BRF1, MGA1, RPN2, YIA6, TPK1, VTC4, AQY2, PET309, YLR125W, LUG1, FMP42,
ETT1, YOR105W, ADE2, STE13, TAF14, COG4, DFP1, YCL074W, YNCG0008W

ChIP-exo (direct evidence; Rossi 2021, PMID 33692541). Strain BY4741. Condition: YPD medium, 25.C. Genes bound (236):
YAL064W, TEF2, ICS2, AMN1, BUD31, SOR2, HXT15, PRR2, SIT4, GPD1, GAL3, SNQ2, ENA1, NRG1, RAD55, SED1, HSP78, YAP6, SWM1, GIC2, PDR15, APT2, SSN2, YHP1, PPN1,
GNP1, SMT3, API2, SNA2, FIT1, STL1, YEL067C, HPA3, SIT1, PRB1, GLY1, IES6, UTR2, ANP1, UTR5, HYP2, GCN4, YEL008W, MIT1, TIR1, ZRG8, YER034W, ARB1, PHM8, SPO73,
LSM5, YER158C, AGP3, ZNF1, GAT1, MDJ1, YFL015C, HSP12, RCK1, PUS2, PYC1, OLE1, BRP1, SNU71, YGR035C, CAX4, FMP48, ERG25, YGR067C, ART5, TPO2, TDH3, MGA1, SCW4, WSC4,
RIM101, ERC1, TRM5, PCL5, HXT1, HXT5, SPS100, ENO2, YHR210C, YHR214W, IMA3, SIM1, POG1, RHO3, PRM5, SGA1, HXT9, IMA5, SET4, YJL027C, TDH2, RSF2, YJR128W, RPS4A, YJR146W,
HMS2, HXT16, SOR1, MNN4, PTK1, YKL097C, CWP2, CWP1, MMO1, PHD1, PRY2, YKR041W, UTH1, ESL2, PCK1, FLO10, YLL053C, AQY2, FRE6, UBI4, ENT4, PUF3, YEH1, PDC1, CCW12,
HOG1, SLS1, RRN5, TOP3, THI7, PDR8, BOP2, RSO55, ECM38, EXG1, FKS1, BER1, INA1, PHO84, YML122C, PLB2, YMR007W, HXT2, SOK2, EIS1, HOF1, MSN2, AAC1, NAT4, MOT3,
YMR082C, YMR103C, GID8, GAT2, NDE1, YMR265C, RSN1, PRM15, FKS3, YMR316C-A, PCL1, YNL146W, MFA2, LEU4, RPL9B, SUN4, IDH1, NCE103, SIS1, LST8, HXT17, MAN2, HXT11, SHR5, ZEO1,
DDR2, TIR2, CIN5, YOR029W, HMS1, YOR062C, RGS2, ATG40, PDR5, PNS1, ENV9, SRL1, YOR342C, TYE7, PUT4, FRE3, DIP5, GUP2, GIP3, ISU1, HTC1, RGL1, SKS1, RMI1, HAL1,
YPR015C, YPR064W, ROX1, ASN1, NCE102, AQY1, HPA2, SSA1, EFB1, YAT1, YAR064W, YAR066W, YBL044W, ECM13, FUI1, YBL029C-A, TEC1, PRY1, PRY3, ICS3, YJL043W, LYS20, YDR524C-B, YGR035W-A, YHR212W-A,
YHR213W-A, YIR018C-A, AMK1, YOR032W-A, YOR161C-C, COA2, YJL077W-B, YHR213W-B, YLR412C-A, MIN7, YJL077W-A

lacZ - wt vs TF overexpression (indirect evidence; Kryndushkin 2002, PMID 11923285). Strain S288c. Condition: growth in synthetic medium, psi- cells. Genes positively regulated (2):
SSA4, HSP104

Northern blot - wt vs TF mutant (indirect evidence; Halme 2004, PMID 15016375). Strain S288c. Condition: no growth conditions indicated. Genes negatively regulated (1):
FLO10

Northern blot - wt vs TF mutant (indirect evidence; Kim 2004, PMID 15314176). Strain KHS 182. Condition: YPD 30.C. Genes negatively regulated (1):
STA1

Northern blot - wt vs TF mutant (indirect evidence; van Dyk 2005, PMID 15466424). Strain S288c. Condition: SCD medium. Genes negatively regulated (1):
FLO11

Microarray analysis - WT vs TF Deletion (indirect evidence; Galeote 2007, PMID 17594096). Strain BY4741. Condition: Yeast strains were maintained and grown on yeast–peptone–dextrose (YPD) medium (1% Bacto yeast extract, 2% Bacto peptone, 2% glucose).  Transcriptome after application of an ethanol shock (7% v/v) for 30 min. Genes positively regulated (2):
YCR006C, HSP30

Microarray analysis - WT vs TF Deletion (indirect evidence; Galeote 2007, PMID 17594096). Strain BY4741. Condition: Yeast strains were maintained and grown on yeast–peptone–dextrose (YPD) medium (1% Bacto yeast extract, 2% Bacto peptone, 2% glucose).  Transcriptome after application of an ethanol shock (7% v/v) for 30 min. Genes negatively regulated (4):
FMP45, SPI1, YJR115W, YMR173W-A

GFP - wt vs TF mutant (indirect evidence; Jin 2008, PMID 17989363). Strain S288c. Condition: filamentous growth inducing conditions. Genes negatively regulated (1):
FLO11

Northern blot - wt vs TF mutant (indirect evidence; Fischer 2008, PMID 17999676). Strain S288c. Condition: 3-aminotriazole. Genes positively regulated (1):
FLO11

RT-PCR - wt vs TF mutant (indirect evidence; Fichtner 2007, PMID 18001350). Strain S288C. Condition: wt versus TF mutant  Sc media  OD:0.7. Genes negatively regulated (2):
FLO11, FLO1

lacZ - wt vs TF mutant (indirect evidence; Furukawa 2009, PMID 19889095). Strain S288c. Condition: YPD medium; mid-log phase. Genes negatively regulated (1):
AQY2

RT-PCR - wt vs TF mutant (indirect evidence; Chavel 2010, PMID 20333241). Strain SIGMA1278b. Condition: wt vs DELTAsfl1: total RNA was isolated from 25 ml cultures grown in YEP GAL for 8h. Genes negatively regulated (1):
FLO11

Microarray analysis - wt vs TF mutant (indirect evidence; Torbensen 2012, PMID 22844449). Strain S288c. Condition: YPD medium; mid-log phase. Genes negatively regulated (3):
FLO9, FLO5, FLO10

Northern blot - wt vs TF mutant (indirect evidence; Torbensen 2012, PMID 22844449). Strain S288c. Condition: YPD medium; mid-log phase. Genes negatively regulated (1):
FLO11

RNA FISH (indirect evidence; Scherz 2014, PMID 25009170). Strain S288c. Condition: DELTAsfl1 grown for 96 hr in square 120-mm · 120-mm Petri dishes in Synthetic complete (SC) media and amino acids: adenine sulfate 20 mg/liter; uracil 38 mg/liter; Lhistidine 38 mg/liter; L-arginine 38 mg/liter; L-tryptophan 38 mg/liter; L-methoinine 38 mg/liter; L-tyrosine 15 mg/liter; L-leucine 57 mg/liter;L-isoleucine 57 mg/liter; L-lysine 57 mg/liter; L-phenylalanine 48 mg/liter; L-valine 57 mg. Genes negatively regulated (1):
FLO11

RT-PCR - wt vs TF mutant (indirect evidence; Taylor 2015, PMID 26484664). Strain S288c. Condition: S3 and DELTAsfl1 (S3) cells were grown to stationary phase in liquid YPD media at 30.C and pinned on to YPE agar plates. After four days of growth at 30.C, total RNA was extracted with the Qiagen Rneasy kit. Genes negatively regulated (1):
FLO11

Western blot - wt vs TF overexpression (indirect evidence; Bernard 2015, PMID 26649943). Strain S288c. Condition: mid-log phase - YPD. Genes positively regulated (3):
ATG9, ATG1, ATG8

RNA FISH (indirect evidence; Regenberg 2016, PMID 27807261). Strain S288c. Condition: DELTAsfl1. Genes negatively regulated (1):
FLO11

Microarray analysis - WT vs TF Deletion (indirect evidence; Reimand 2010, PMID 20385592). Strain BY4741; S288C; R1158. Condition: Standard YPD conditions Dataset ewxtracted from The Longhorn Array Database (LAD). Transcription factor gene deletion. Genes positively regulated (34):
OPY1, HSP31, OXA1, YFR006W, VEL1, HUR1, RME1, ARG4, PRM5, KCH1, PHD1, PTR2, ICT1, YLR101C, YLR269C, YLR294C, VPS38, CAR2, SOK2, ARG7, DSK2, TOS6, PCL1, YNR068C, SPE2,
WHI2, RTS2, WTM1, YOR248W, RPA190, YPL245W, YPL062W, DIG1, YBL077W

Microarray analysis - WT vs TF Deletion (indirect evidence; Reimand 2010, PMID 20385592). Strain BY4741; S288C; R1158. Condition: Standard YPD conditions Dataset ewxtracted from The Longhorn Array Database (LAD). Transcription factor gene deletion. Genes negatively regulated (56):
YBR144C, RGD1, CTP1, RBK1, CLB3, YDR042C, DOS2, MKC7, HST4, YDR274C, NSE3, SXM1, VPS3, SIT1, YER137C, HXT10, MSH4, MND1, DST1, BIO2, MAL12, ECM29, TCD1, YHR214W, YHR214W-A,
POT1, EGH1, RBH2, UFD4, RHO4, GPT2, FLO10, ENT4, YLR001C, CSF1, TIS11, COQ9, UNG1, DDR48, YMR173W-A, FRE4, SKM1, IZH4, GLN4, YOR338W, FRE3, FIT2, FIT3, ECM23, DIB1,
YAR064W, YAR068W, PKC1, SKT5, CST26, YCL075W

RNA-seq analysis - TF Over-expression vs WT (indirect evidence; Cromie 2017, PMID 28673928). Strain F45. Condition: Yeast cultures were grown in synthetic (SM) or rich (YP) medium to OD 600 of 1.0. Genes positively regulated (1751):
SEO1, YAL064W-B, PHO3, YBR096W, VPS15, YMC2, ALG1, LYS2, GRS1, TFC1, PTC4, VMA2, ATG42, IRA1, ADH5, RTC2, YSW1, APD1, IFA38, TOS1, EXO5, SWD3, ECM31, FZO1, RPS6B,
MBA1, RPS9B, RIM2, PGI1, MCM7, FTH1, DUR12, NGR1, SDS24, YBP1, PYC2, YBR220C, PDB1, MCX1, ROT2, ARC40, VHC1, AAG1, THI2, GPX2, HIS7, ARO4, SPO23, DUT1, SHM1,
CHK1, RIF1, PPS1, DUG2, SSH1, YBR284W, APE3, APM3, SUL1, MAL33, MAL31, MAL32, PAU24, COS2, VBA3, MRC1, PRD1, LRE1, KTA1, EMC1, YCL042W, GLK1, ATG22, HIS4, FRM2,
KCC4, LEU2, NFS1, STP22, LDB16, PGS1, SAT4, ADP1, PGK1, CWH43, PET18, HSP30, YCR023C, SLM5, PMP1, SYP1, ELO2, PHO87, MATALPHA1, TAF2, PER1, RRT12, ARE1, THR4, CTR86,
HCM1, SED4, ATG15, CPR4, ERS1, PAT1, PTC6, SRB8, TUP1, FIG2, CDC39, EMA35, RDS1, COS7, MPH2, SOR2, HXT15, YDL241W, LRG1, PHO13, BRE4, SSB1, GCS1, WHI4, FMP45,
YDL218W, GDH2, PRR2, YDL211C, UGA4, HEM3, ACK1, YDL199C, GGC1, SNF3, UFD2, RBS1, PPH22, VMA1, RPL41A, PCL9, DLD1, GLT1, UGA3, SFA1, CDC9, DHH1, CMR1, COP1, CDC53,
CDC48, UBP1, CYK3, NUP84, TRM3, POL3, PMT1, PMT5, UBX3, RAM1, SUB2, RPS16B, RPL13A, THI3, VAM6, AHK1, BDF2, IDP1, USO1, PSA1, MCH1, SIR2, NAT1, SLM3, ARP2,
RTK1, OSH2, TSC13, MCD1, RMD1, SNQ2, GCV1, SES1, RPS11A, REG1, PST2, ARO3, EHD3, HEM13, BAP3, HEM12, TPI1, DBF4, LCB2, RPS13, TPS2, PDC2, VTC5, ILT1, RLI1,
TMS1, TMN2, TRS85, FOB1, VBA4, YDR124W, SWF1, ARO1, MRX16, YCF1, DOP1, MKC7, EKI1, HOM2, SEC1, SEC7, NVJ3, SND1, CCT6, SLY1, MSS116, RKM2, MSC2, UME6, GCD6,
ADR1, RAD9, HTB1, HTA1, ADK1, PCF11, HEM1, RTN1, LYS4, MRPL7, SEC26, SNU56, AMD2, VHS1, YAP6, YDR262W, DIN7, AKR1, HEL2, DPP1, ZIP1, HRQ1, SRP101, SSD1, PRO1,
CFT1, RSC3, PFU1, PMT7, GIC2, SUM1, TFB1, HIM1, ASP1, MRPL35, YCG1, YSP2, GPI8, MSN5, YDR341C, HXT7, HXT6, HXT3, SVF1, MRP1, YPS7, ATP22, TRP4, SPC110, DXO1,
CTS2, VPS74, BCS1, ARH1, ARO10, EFT2, CIN10, UBA2, SXM1, DIT1, RPB7, PDR15, TRS120, ADE8, ERD1, RPL12B, SIP1, SNX41, CYM1, GPI17, PPZ2, THI74, DOT1, SSN2, RPS18A,
YHP1, PPN1, TSA2, NHX1, TOM1, PFA5, PKH3, UGO1, TRS31, SNF1, RIB3, PAC11, GRH1, EUG1, URC2, AGE1, HLR1, APA2, CAB1, STL1, PAD1, YDR541C, DSF1, HXT13, YEL068C,
SIT1, AVT2, CAN1, NPR2, CIN8, HAT2, POL5, RPL12A, MAK10, AFG1, RML2, PAU2, FRD1, UTR2, UTR4, ANP1, SPF1, BUD16, YEL028W, YEL025C, RIP1, GEA2, URA3, PMP2, NPP2,
VAC8, GLC3, GCN4, MIT1, YEA6, YEA4, MNN1, FMP52, YND1, SEC3, AFG3, ISC1, GCD11, YEN1, HOM3, HIS1, FCY21, FCY22, CEM1, RRT13, ARG56, RNR1, ALD5, MRX1, ICP55,
SER3, ILV1, AIM10, DOT6, TRP2, RPS8B, NUP157, GLE2, KAP123, SWI4, TMN3, YCK3, DSE1, RSP5, SAK1, PMD1, GDI1, EMP65, COX15, SPI1, MYG1, COG3, RAD3, GRX4, TMT1,
ECM32, BMH1, PDA1, DMC1, DDI3, AQY3, DAK2, ZNF1, YFL051C, SEC53, OTU1, FET5, TUB2, RPO41, RIM15, BST1, PAU5, CDC4, NIC96, SAD1, GCN20, IOC3, CMK1, GSY1, AIP5,
CSS2, ATG18, ROG3, HIS2, CDC14, MET10, SMC2, RPL2A, PHO4, IRC5, SAP155, MRX20, BNA6, RET2, HXK1, IRC7, COS12, YGL262W, YPS5, YGL258W-A, FZF1, HXK2, HFM1, GUS1, KAP114,
CSE1, MTO1, YGL235W, ADE57, SAP4, VID30, VRG4, SDT1, COG1, CLG1, SKI8, VAM7, SPT16, CHC1, ARO8, MCM6, MDS3, GCN1, IME4, TPN1, STR3, TOS3, MPT5, SAE2, XRN1,
SUA5, PMR1, YGL159W, AMS1, CDC43, NUT1, INO80, ARO2, RPL9A, TIP20, ROG1, MRF1, GPI10, YGL140C, FLC3, SEC27, RPL1B, RSM23, RPS2, SNF4, YGL114W, RMD9, VPS73, RPL28, SRM1,
TOS8, PAN2, SPC105, NUP145, MAD1, GUP1, MIY3, RPL7A, MNP1, SGF73, ALG2, MRH4, PYC1, YBP2, OLE1, MST27, HEM2, YGL039W, RPL30, SCW11, CWH41, TRP5, STT3, ALK1, KAP122,
PDR1, ERG4, LEU1, PMA1, ERP6, SWC4, PEX31, YGR017W, UGA1, MTL1, YGR025W, YGR026W, GSC2, RPL26B, ACB1, ORM1, BUD9, YGR050C, ADE6, COX18, VHT1, ENV11, PEX8, TOM20, GCD2,
MRP13, PIL1, NNF2, UTP22, VAS1, TPC1, ESP1, TEL2, VOA1, CLB1, CLB6, DAM1, SPT6, NUP57, ASN2, UTP8, FHN1, PHB1, CAF130, TPO2, CHO2, TIF4631, MRPS35, PSD2, MSM1,
ERG1, ATF2, RNR4, UBR1, TYS1, TFG1, HIP1, YPP1, PMT6, ELP2, YGR201C, ADE3, TDA10, SER2, RPS0A, GPI1, CCH1, CRM1, TOS2, AZR1, DIE2, NAS6, SPG1, PFK1, BRF1,
COQ6, APL6, MES1, ZUO1, IMA1, MAL13, MAL11, MAL12, COS6, COS8, ECM34, ARN1, EFM1, CBP2, MUP3, ECM29, OCA5, YHL017W, DUR3, RPS20, YHL012W, LAG1, RPL14B, NEM1, ERG11,
TDA3, ARG4, DED81, YHR020W, ECM12, YHR022C, MYO1, MAS2, RPN1, YHI9, YHR033W, PUT2, MSC7, RSC30, GIC1, SSZ1, DYS1, ERG7, OSH3, QNS1, YHR078W, IRE1, NAM8, MSR1, HXT4,
HXT1, HXT5, SFB3, TRA1, GGA2, CTM1, YHR112C, APE4, TOM71, SET1, MSH1, CIA2, EPT1, FUR1, YHR131C, NSG1, DSE2, MRPL6, SKG6, MTC6, RTT107, LAM1, YAP1801, SOL3, PRP8,
THP2, MTG2, SPC97, ENO2, STB5, YHR180W, SVP26, GND1, ERG9, MDM31, AIM18, RPS4B, MNL1, BAT1, YHR210C, PHO12, IMD2, VTH1, CSS1, YIL165C, NIT1, YIL163C, COA1, ESL1, MLP2,
SLN1, ATG32, PAN6, CCT2, AXL2, TMA108, FLX1, RPL16A, FKH1, TAO3, MET18, STH1, QDR2, HIS5, NUP159, POR2, SEC24, YIL108W, PRK1, LYS12, AVT7, AIR1, THS1, RPN2, SER33,
SPO22, HOP1, MAM33, SEC6, YIL067C, RNR3, YIL060W, YIL059C, YIL054W, DFG10, NEO1, SYG1, MET30, SSM4, IRR1, HIS6, RPL2B, PDR11, TIR3, YIA6, EPS1, EGH1, YIR020C, DAL2, MGA2,
LYS1, NRE1, GTT1, YPS6, YJL213W, OPT1, YJL206C, RCY1, ECM25, ACO2, UBP12, CDC6, YJL193W, RPS22A, SWE1, ATG36, MNN11, RBH1, ATP12, RPL17B, CPS1, PIR5, FAR1, SSY5, VPS35,
TIF2, LCB3, MRS3, URA2, TRK1, CCT7, SET4, GSH1, PHS1, RNR2, RRN7, BBC1, TPH3, CCT3, CCT8, CYR1, OST1, AVT1, MRX12, SAG1, APL1, MET3, GPI14, YJR015W, ILV3,
BNA1, RBH2, CPR7, RAV1, HUL4, GEF1, URB2, NUP85, VPS55, UTR1, OSM1, CCT5, ARP3, TOR1, HAM1, CDC11, MIR1, JSN1, BUD4, ADO1, CPA2, PXP2, ATP2, IBA57, RPS5,
YJR124C, VPS70, STR2, MNS1, NMD5, SGM1, TTI2, MET5, HOM6, HIR3, PMT4, RPS4A, DAN1, HXT16, SOR1, MPH3, COS5, YKL222C, MCH2, SRY1, OXP1, SAC1, TRP3, UBA1, TOR2,
MST1, SPE1, FAS1, PRS1, LST4, NNK1, MCD4, PIR1, KDX1, APE2, RSM22, AVT3, TGL1, APL2, OCT1, SHE2, PMU1, OAC1, PRR1, RAD27, ABF1, AAT1, SEG2, HSL1, YPF1,
YJU3, BUD2, CYT2, HOT13, TEF4, VMA5, PSG1, LHS1, STB6, YKL070W, NUP100, MNR2, MSN4, FBA1, NUP120, DEF1, ELM1, ANR2, DCW1, PTM1, RGT1, TUL1, YKL033W-A, TTI1, PAN3,
SPT23, SWD2, PUT3, URB1, LAC1, RPL14A, BYE1, AUR1, VPS1, OSH6, YKR015C, YKR018C, ALY1, BCH2, SAP190, SPO14, DAL80, SHB17, TRK2, MRS4, YSR3, RHO4, RPS21A, GLG1, TIF1,
OAF3, PAM17, CCP1, GPT2, MSA2, TRZ1, MTD1, NUP133, TVP38, RPL40B, FRE6, YBT1, RPL8B, SDH2, GRC3, YLL032C, GPI13, PAU17, SPA2, KNS1, DPS1, BPT1, PUF3, LMO1, SPO75,
SFI1, DNM1, YLR001C, NOC3, THI73, POM34, YEH2, IZH3, AAT2, RSC58, SMF3, MLH2, PAU23, STU2, YLR046C, FRE8, RPS0B, MNL2, SHM2, FRS1, RPL22A, PET309, MEF1, RGR1, FMP25,
EMP70, SMC4, GAA1, ALT1, XDJ1, SUL2, KIN2, CHA4, ERG27, CDC45, HOG1, CFT2, YLR125W, ZRT2, PDC5, SLS1, ACF2, SPE4, GID11, YLR152C, YLR162W, MAS1, SAM1, SWI6, TOS4,
EMG1, ATG26, PWP1, NOP56, COQ9, MSS51, HRD3, SEC13, TUB4, CCC1, ECM22, BNA5, CSC1, ARV1, MAP1, YEF3, CQD2, HAP1, GSY2, RED1, RPS28B, BOP2, SEC22, PIG1, NNT1,
CTS1, GUF1, EXG1, HRI1, YLR302C, MET17, ACO1, STT4, IMH1, CDC25, MRPL15, SPH1, MMS22, SFH1, RPS25B, NUP2, SPO77, RPL26A, KAP95, TAL1, ILV5, ADE13, DCR2, STE11, NMD4,
ROM2, ELO3, VID22, CTF3, SMC6, IKI3, VAC14, STE23, CST9, AFG2, SKI2, BDF1, SFP1, DUS4, UTP21, VIP1, INA1, YLR419W, URA4, DCK1, SPP382, SEN1, IMD3, ECM30, MRPL4,
RPS1A, VMA6, HMG2, LEU3, GAB1, YLR464W, YML133C, RSC9, ATR1, BUL2, MDM1, NUP188, ARG81, VPS9, TUB1, YML083C, DUS1, DAK1, POB3, ORC1, RPS1B, OGG1, NTE1, HUG1, IMD4,
GAL80, RSE1, GSF2, PRP39, CGI121, AMD1, NDC1, USA1, YOX1, RPS18B, YML6, RPS17A, NSE5, OST6, YML018C, PSP2, PPZ1, UBX2, SPT5, GIS4, CDC5, PLB2, ANY1, CLU1, SEC59,
SOK2, SPO20, PEX9, STB4, MSS1, MRPL3, ARP9, MSN2, NUP116, CSM3, STV1, ARG7, RIM9, SOV1, PDS5, CTF18, SEC14, NAM7, VBA1, AIP1, CTF13, SNO1, SNZ1, PGM2, YMR114C,
ASC1, SHH3, ASI1, ADE17, YMR122C, STO1, DLT1, POM152, DPI35, GID8, RIM11, RPL13B, RPS16A, SWP1, RIM13, YMR155W, AIM36, MME1, CEP3, HOT1, ECM5, MMT1, SPT21, YMR181C, RGM1,
GCV2, SPG5, YMR196W, TOM40, EFR3, GAS3, GUA1, ESC1, UBP8, MTF1, RRP5, PEP5, BCH1, RPL20A, ZRC1, FAA4, RKR1, MLO1, PET111, TRM732, TPS3, SCS7, RCE1, BUL1, PRM15,
ATR2, CAT8, AEP2, DSS1, HSH155, HER2, PRC1, ADE4, FKS3, GAS1, PSE1, NIP1, ELP6, YMR315W, YMR317W, ADH6, FET4, YMR320W, YMR321C, YRF1-6, COS1, DDI2, RPD3, PEX6, EGT2,
ABH1, PHA2, SKP2, MCK1, RPL18B, RIM21, MID1, CAF40, SEC21, MRPL10, ERG24, MET2, BOR1, TOF1, SEC2, BNI1, PIK1, PDR17, YIF1, POL2, ORC5, SIP3, FOL1, RAD50, CRS1,
SLA2, ZWF1, NAR1, LAP3, KEX2, POP1, ADE12, ALG9, RAP1, SSB2, NNR1, WHI3, YNL190W, SRP1, NPR1, RPS3, TDA7, SKO1, YNL165W, RIA1, MPF1, MEP2, SRV2, NAM9, YNL134C,
YNL115C, LEU4, POL1, AVT4, YNL095C, MKT1, MLF3, MSK1, LAT1, RPL16B, RPL9B, SUN4, AQR1, ARP5, POR1, SFB2, ALG11, LAP2, COG6, IDH1, HHT2, HHF2, KTR5, SAM50, EFM6,
FAP1, PUB1, ASI3, HRB1, LRO1, NRM1, PHO91, ACC1, TIM23, ATP23, YNR021W, ALG12, ABZ1, SOL1, DBP6, LYS9, BRE5, POP2, HOL1, BIO3, FRE4, YNR061C, PUL4, YNR064C, DSE4,
YNR071C, HXT17, MAN2, YNR077C, ENB1, HPF1, ZPS1, FRE7, SPT20, CTR9, PPM2, ARG8, RTC1, HRP1, SMF1, RPL18A, MCH4, YOL107W, ITR2, IZH4, SDD3, WRS1, HMI1, RFC4, YPQ1,
SPO21, MSH2, HAL9, DUF1, IRA2, MDM20, YOL075C, RIB2, INP54, MET22, CRT10, APM4, PRS5, MAM3, GPD2, ARG1, YOL057W, GPM3, THI20, GSH2, RRT8, NGL1, MSE1, MDM38, IFM1,
DIS3, TAT2, TOS7, CSI2, PFA4, IZH2, PHO80, ALG6, TIR4, TIR2, AUS1, RTS1, PET127, HST3, DFG16, SHE4, RAT1, RPL3, ALG8, NRT1, SGO1, ATX2, TGL5, OST3, TCB1,
YVC1, ECM3, CMR2, RPS7A, NUP1, KTR1, LEU9, INP53, CEX1, RPO31, RTC5, UBP2, ADE2, ORT1, EFT1, SFL1, LSC1, THI80, ELG1, SMP3, RPB2, MTR10, YRR1, SEY1, GLN4,
ALE1, HEM15, GAC1, SER1, TUF1, SPR1, MRM1, HIS3, DED1, MGM1, RUD3, RFC1, STE13, ODC2, HER1, MCP1, WTM2, MKK1, KIN4, HES1, ABP140, MET7, SSP2, PUS7, DGA1,
ENV9, TUM1, SEC63, GCD1, PNT1, PAC1, VPH1, TPO4, RDL2, YPK9, TIM18, SNU66, DGK1, GNT1, PMT3, LDB19, PRO2, MYO2, SCD5, MRS2, ALA1, KRE5, RPA190, YOR342C, CIN1,
MSC6, GDS1, VTS1, PRT1, PIP2, NUD1, ATF1, AMF1, FRE5, FDH1, FEX1, YRF1-7, FEX2, SAM3, SAM4, PBI1, MDL2, YPL264C, FUM1, CLN2, BBP1, HFI1, VIK1, YPL245W, HUT1,
FAS2, USV1, NEW1, RPL1A, PCL8, SAR1, CBP3, THI6, SRP72, RKM1, PGC1, RPL7B, NAB3, POS5, MRN1, RTT10, PPQ1, SPT14, COX10, BEM4, CDC60, PEP4, RAD53, KES1, RPL33A,
MKK2, ISU1, COX11, RPL5, TBF1, HHO1, NAN1, KAP120, MRP51, HOS3, BEM3, PEX25, SYH1, MSD1, FMP30, MSY1, EEB1, SSU1, RPS6A, YDC1, MOT1, RPS9A, GCR1, UBP16, MUK1,
BTS1, RGL1, TIM50, GRX5, PDR12, LEE1, MRX11, ISM1, SRL4, SVL3, TRM44, SUV3, RAD1, ECM23, SWI1, HST2, RRP12, NCR1, CIT3, AIM45, RPA135, MRX21, MCM4, AGC1, SDD4,
YME1, YPR027C, APL4, SRO7, HTS1, VMA13, PUF2, ATG11, NHP6A, YPR053C, SMK1, YMC1, YPR063C, YPR071W, TKL1, YPR089W, NVJ2, COG4, GLD1, PIS1, ALE2, RGC1, MRI1, CLB2, THI22,
AXL1, ANT1, CTF4, MEP3, ASN1, YPR147C, TPO3, GPH1, MMS1, MET16, BET2, HDA3, GDB1, ATG13, OPT2, ARR1, YPR203W, HRA1, GDH3, GEM1, PTA1, ERV46, CDC19, FUN12, GIP4,
MYO4, DRS2, PMT2, FUN26, CCR4, PSK1, TPD3, MDM10, ERP2, VPS8, TFC3, SWD1, RFA1, PRM9, MST28, FLO1, YBL111C, SRO77, SEA4, RTG3, SFT2, BNA4, AVT5, BOI1, YBL081W,
PET112, NUP170, ILS1, SSA3, AST1, UBP13, SEF1, KIP1, PTC3, SAS3, PIN4, MOH1, EDE1, COR1, NCL1, PIM1, RFT1, PEP1, SCT1, HIR1, HTA2, HTB2, NTH2, COQ1, HHF1,
KAP104, GAL10, EDS1, CSG2, SCO1, FAT1, CST26, QDR3, TCM62, REB1, AKL1, ORC2, BAP2, RDH54, PFF1, ECM33, SEC18, MIS1, AAC3, POL30, TOK1, SRS2, DPB11, TRL1, ARP4,
SCP160, PRY3, NET1, SMC3, PSF2, ARG2, UTP18, LAS21, NUP82, BNA3, BIT61, TIM54, TDH1, IRC8, GYP6, NSP1, NUP192, VPS53, NFT1, YKR104W, YPR204W, YCR095W-A, RDN25-2, YDR169C-A, CSH1,
LYS20, YER160C, MIN10, TLC1, YGR035W-A, RDN5-6, YLR156C-A, YLR035C-A, YLR154C-H, YLR154C-G, RRT15, YLR285C-A, YNL284C-B, KSH1, YOR376W-A, YRF1-8, YPR137C-B, AAP1, SNR64, SNR65, SNR66, SUP19, YNL054W-B, YNCG0004W, RDN5-2,
RDN5-3

RNA-seq analysis - TF Over-expression vs WT (indirect evidence; Cromie 2017, PMID 28673928). Strain F45. Condition: 4 days of growth on YPD (with 2% glucose plus G418 to maintain plasmid selection) plates at 30 °C. Transcription factor gene overexpression. Genes positively regulated (1751):
SEO1, YAL064W-B, PHO3, YBR096W, VPS15, YMC2, ALG1, LYS2, GRS1, TFC1, PTC4, VMA2, ATG42, IRA1, ADH5, RTC2, YSW1, APD1, IFA38, TOS1, EXO5, SWD3, ECM31, FZO1, RPS6B,
MBA1, RPS9B, RIM2, PGI1, MCM7, FTH1, DUR12, NGR1, SDS24, YBP1, PYC2, YBR220C, PDB1, MCX1, ROT2, ARC40, VHC1, AAG1, THI2, GPX2, HIS7, ARO4, SPO23, DUT1, SHM1,
CHK1, RIF1, PPS1, DUG2, SSH1, YBR284W, APE3, APM3, SUL1, MAL33, MAL31, MAL32, PAU24, COS2, VBA3, MRC1, PRD1, LRE1, KTA1, EMC1, YCL042W, GLK1, ATG22, HIS4, FRM2,
KCC4, LEU2, NFS1, STP22, LDB16, PGS1, SAT4, ADP1, PGK1, CWH43, PET18, HSP30, YCR023C, SLM5, PMP1, SYP1, ELO2, PHO87, MATALPHA1, TAF2, PER1, RRT12, ARE1, THR4, CTR86,
HCM1, SED4, ATG15, CPR4, ERS1, PAT1, PTC6, SRB8, TUP1, FIG2, CDC39, EMA35, RDS1, COS7, MPH2, SOR2, HXT15, YDL241W, LRG1, PHO13, BRE4, SSB1, GCS1, WHI4, FMP45,
YDL218W, GDH2, PRR2, YDL211C, UGA4, HEM3, ACK1, YDL199C, GGC1, SNF3, UFD2, RBS1, PPH22, VMA1, RPL41A, PCL9, DLD1, GLT1, UGA3, SFA1, CDC9, DHH1, CMR1, COP1, CDC53,
CDC48, UBP1, CYK3, NUP84, TRM3, POL3, PMT1, PMT5, UBX3, RAM1, SUB2, RPS16B, RPL13A, THI3, VAM6, AHK1, BDF2, IDP1, USO1, PSA1, MCH1, SIR2, NAT1, SLM3, ARP2,
RTK1, OSH2, TSC13, MCD1, RMD1, SNQ2, GCV1, SES1, RPS11A, REG1, PST2, ARO3, EHD3, HEM13, BAP3, HEM12, TPI1, DBF4, LCB2, RPS13, TPS2, PDC2, VTC5, ILT1, RLI1,
TMS1, TMN2, TRS85, FOB1, VBA4, YDR124W, SWF1, ARO1, MRX16, YCF1, DOP1, MKC7, EKI1, HOM2, SEC1, SEC7, NVJ3, SND1, CCT6, SLY1, MSS116, RKM2, MSC2, UME6, GCD6,
ADR1, RAD9, HTB1, HTA1, ADK1, PCF11, HEM1, RTN1, LYS4, MRPL7, SEC26, SNU56, AMD2, VHS1, YAP6, YDR262W, DIN7, AKR1, HEL2, DPP1, ZIP1, HRQ1, SRP101, SSD1, PRO1,
CFT1, RSC3, PFU1, PMT7, GIC2, SUM1, TFB1, HIM1, ASP1, MRPL35, YCG1, YSP2, GPI8, MSN5, YDR341C, HXT7, HXT6, HXT3, SVF1, MRP1, YPS7, ATP22, TRP4, SPC110, DXO1,
CTS2, VPS74, BCS1, ARH1, ARO10, EFT2, CIN10, UBA2, SXM1, DIT1, RPB7, PDR15, TRS120, ADE8, ERD1, RPL12B, SIP1, SNX41, CYM1, GPI17, PPZ2, THI74, DOT1, SSN2, RPS18A,
YHP1, PPN1, TSA2, NHX1, TOM1, PFA5, PKH3, UGO1, TRS31, SNF1, RIB3, PAC11, GRH1, EUG1, URC2, AGE1, HLR1, APA2, CAB1, STL1, PAD1, YDR541C, DSF1, HXT13, YEL068C,
SIT1, AVT2, CAN1, NPR2, CIN8, HAT2, POL5, RPL12A, MAK10, AFG1, RML2, PAU2, FRD1, UTR2, UTR4, ANP1, SPF1, BUD16, YEL028W, YEL025C, RIP1, GEA2, URA3, PMP2, NPP2,
VAC8, GLC3, GCN4, MIT1, YEA6, YEA4, MNN1, FMP52, YND1, SEC3, AFG3, ISC1, GCD11, YEN1, HOM3, HIS1, FCY21, FCY22, CEM1, RRT13, ARG56, RNR1, ALD5, MRX1, ICP55,
SER3, ILV1, AIM10, DOT6, TRP2, RPS8B, NUP157, GLE2, KAP123, SWI4, TMN3, YCK3, DSE1, RSP5, SAK1, PMD1, GDI1, EMP65, COX15, SPI1, MYG1, COG3, RAD3, GRX4, TMT1,
ECM32, BMH1, PDA1, DMC1, DDI3, AQY3, DAK2, ZNF1, YFL051C, SEC53, OTU1, FET5, TUB2, RPO41, RIM15, BST1, PAU5, CDC4, NIC96, SAD1, GCN20, IOC3, CMK1, GSY1, AIP5,
CSS2, ATG18, ROG3, HIS2, CDC14, MET10, SMC2, RPL2A, PHO4, IRC5, SAP155, MRX20, BNA6, RET2, HXK1, IRC7, COS12, YGL262W, YPS5, YGL258W-A, FZF1, HXK2, HFM1, GUS1, KAP114,
CSE1, MTO1, YGL235W, ADE57, SAP4, VID30, VRG4, SDT1, COG1, CLG1, SKI8, VAM7, SPT16, CHC1, ARO8, MCM6, MDS3, GCN1, IME4, TPN1, STR3, TOS3, MPT5, SAE2, XRN1,
SUA5, PMR1, YGL159W, AMS1, CDC43, NUT1, INO80, ARO2, RPL9A, TIP20, ROG1, MRF1, GPI10, YGL140C, FLC3, SEC27, RPL1B, RSM23, RPS2, SNF4, YGL114W, RMD9, VPS73, RPL28, SRM1,
TOS8, PAN2, SPC105, NUP145, MAD1, GUP1, MIY3, RPL7A, MNP1, SGF73, ALG2, MRH4, PYC1, YBP2, OLE1, MST27, HEM2, YGL039W, RPL30, SCW11, CWH41, TRP5, STT3, ALK1, KAP122,
PDR1, ERG4, LEU1, PMA1, ERP6, SWC4, PEX31, YGR017W, UGA1, MTL1, YGR025W, YGR026W, GSC2, RPL26B, ACB1, ORM1, BUD9, YGR050C, ADE6, COX18, VHT1, ENV11, PEX8, TOM20, GCD2,
MRP13, PIL1, NNF2, UTP22, VAS1, TPC1, ESP1, TEL2, VOA1, CLB1, CLB6, DAM1, SPT6, NUP57, ASN2, UTP8, FHN1, PHB1, CAF130, TPO2, CHO2, TIF4631, MRPS35, PSD2, MSM1,
ERG1, ATF2, RNR4, UBR1, TYS1, TFG1, HIP1, YPP1, PMT6, ELP2, YGR201C, ADE3, TDA10, SER2, RPS0A, GPI1, CCH1, CRM1, TOS2, AZR1, DIE2, NAS6, SPG1, PFK1, BRF1,
COQ6, APL6, MES1, ZUO1, IMA1, MAL13, MAL11, MAL12, COS6, COS8, ECM34, ARN1, EFM1, CBP2, MUP3, ECM29, OCA5, YHL017W, DUR3, RPS20, YHL012W, LAG1, RPL14B, NEM1, ERG11,
TDA3, ARG4, DED81, YHR020W, ECM12, YHR022C, MYO1, MAS2, RPN1, YHI9, YHR033W, PUT2, MSC7, RSC30, GIC1, SSZ1, DYS1, ERG7, OSH3, QNS1, YHR078W, IRE1, NAM8, MSR1, HXT4,
HXT1, HXT5, SFB3, TRA1, GGA2, CTM1, YHR112C, APE4, TOM71, SET1, MSH1, CIA2, EPT1, FUR1, YHR131C, NSG1, DSE2, MRPL6, SKG6, MTC6, RTT107, LAM1, YAP1801, SOL3, PRP8,
THP2, MTG2, SPC97, ENO2, STB5, YHR180W, SVP26, GND1, ERG9, MDM31, AIM18, RPS4B, MNL1, BAT1, YHR210C, PHO12, IMD2, VTH1, CSS1, YIL165C, NIT1, YIL163C, COA1, ESL1, MLP2,
SLN1, ATG32, PAN6, CCT2, AXL2, TMA108, FLX1, RPL16A, FKH1, TAO3, MET18, STH1, QDR2, HIS5, NUP159, POR2, SEC24, YIL108W, PRK1, LYS12, AVT7, AIR1, THS1, RPN2, SER33,
SPO22, HOP1, MAM33, SEC6, YIL067C, RNR3, YIL060W, YIL059C, YIL054W, DFG10, NEO1, SYG1, MET30, SSM4, IRR1, HIS6, RPL2B, PDR11, TIR3, YIA6, EPS1, EGH1, YIR020C, DAL2, MGA2,
LYS1, NRE1, GTT1, YPS6, YJL213W, OPT1, YJL206C, RCY1, ECM25, ACO2, UBP12, CDC6, YJL193W, RPS22A, SWE1, ATG36, MNN11, RBH1, ATP12, RPL17B, CPS1, PIR5, FAR1, SSY5, VPS35,
TIF2, LCB3, MRS3, URA2, TRK1, CCT7, SET4, GSH1, PHS1, RNR2, RRN7, BBC1, TPH3, CCT3, CCT8, CYR1, OST1, AVT1, MRX12, SAG1, APL1, MET3, GPI14, YJR015W, ILV3,
BNA1, RBH2, CPR7, RAV1, HUL4, GEF1, URB2, NUP85, VPS55, UTR1, OSM1, CCT5, ARP3, TOR1, HAM1, CDC11, MIR1, JSN1, BUD4, ADO1, CPA2, PXP2, ATP2, IBA57, RPS5,
YJR124C, VPS70, STR2, MNS1, NMD5, SGM1, TTI2, MET5, HOM6, HIR3, PMT4, RPS4A, DAN1, HXT16, SOR1, MPH3, COS5, YKL222C, MCH2, SRY1, OXP1, SAC1, TRP3, UBA1, TOR2,
MST1, SPE1, FAS1, PRS1, LST4, NNK1, MCD4, PIR1, KDX1, APE2, RSM22, AVT3, TGL1, APL2, OCT1, SHE2, PMU1, OAC1, PRR1, RAD27, ABF1, AAT1, SEG2, HSL1, YPF1,
YJU3, BUD2, CYT2, HOT13, TEF4, VMA5, PSG1, LHS1, STB6, YKL070W, NUP100, MNR2, MSN4, FBA1, NUP120, DEF1, ELM1, ANR2, DCW1, PTM1, RGT1, TUL1, YKL033W-A, TTI1, PAN3,
SPT23, SWD2, PUT3, URB1, LAC1, RPL14A, BYE1, AUR1, VPS1, OSH6, YKR015C, YKR018C, ALY1, BCH2, SAP190, SPO14, DAL80, SHB17, TRK2, MRS4, YSR3, RHO4, RPS21A, GLG1, TIF1,
OAF3, PAM17, CCP1, GPT2, MSA2, TRZ1, MTD1, NUP133, TVP38, RPL40B, FRE6, YBT1, RPL8B, SDH2, GRC3, YLL032C, GPI13, PAU17, SPA2, KNS1, DPS1, BPT1, PUF3, LMO1, SPO75,
SFI1, DNM1, YLR001C, NOC3, THI73, POM34, YEH2, IZH3, AAT2, RSC58, SMF3, MLH2, PAU23, STU2, YLR046C, FRE8, RPS0B, MNL2, SHM2, FRS1, RPL22A, PET309, MEF1, RGR1, FMP25,
EMP70, SMC4, GAA1, ALT1, XDJ1, SUL2, KIN2, CHA4, ERG27, CDC45, HOG1, CFT2, YLR125W, ZRT2, PDC5, SLS1, ACF2, SPE4, GID11, YLR152C, YLR162W, MAS1, SAM1, SWI6, TOS4,
EMG1, ATG26, PWP1, NOP56, COQ9, MSS51, HRD3, SEC13, TUB4, CCC1, ECM22, BNA5, CSC1, ARV1, MAP1, YEF3, CQD2, HAP1, GSY2, RED1, RPS28B, BOP2, SEC22, PIG1, NNT1,
CTS1, GUF1, EXG1, HRI1, YLR302C, MET17, ACO1, STT4, IMH1, CDC25, MRPL15, SPH1, MMS22, SFH1, RPS25B, NUP2, SPO77, RPL26A, KAP95, TAL1, ILV5, ADE13, DCR2, STE11, NMD4,
ROM2, ELO3, VID22, CTF3, SMC6, IKI3, VAC14, STE23, CST9, AFG2, SKI2, BDF1, SFP1, DUS4, UTP21, VIP1, INA1, YLR419W, URA4, DCK1, SPP382, SEN1, IMD3, ECM30, MRPL4,
